Blood vessel branching morphogenesis enabled by aldh3b1 Drer
Organism: Danio rerio
Type: Gene Ontology causal activity model
Gene products: aldh3b1

Activities:
1. activity of aldh3b1 [mutant phenotype: PMID 41980976]
   is causally upstream of or within regulation of blood vessel branching [mutant phenotype: PMID 41980976]